# gatR_2

Organism: Escherichia coli K-12 MG1655
Source: RegulonDB 14.5
Location: 2169693-2171727, reverse strand
Promoter sequences: the transcription start is the capital letter

Genes in order:
1. gatR (b4498): DNA-binding transcriptional repressor GatR, N-terminal fragment

Transcription units:
- gatR, from promoter gatR_2p. Unrated evidence, PMID 8955298.
